EC 1.12.5.1: hydrogen:quinone oxidoreductase (BRENDA)
Synonyms: EC 1.12.99.3, HydABC, hydrogen:menaquinone oxidoreductase, Hydrogen:quinone oxidoreductase, hydrogenase (Wolinella succinogenes clone pHyd1 gene hydA subunit precursor reduced), hydrogenase (Wolinella succinogenes clone pHyd1 gene hydB subunit precursor reduced), hydrogenase (Wolinella succinogenes clone pHyd1 gene hydC subunit)
MetaCyc pathways: hydrogen to dimethyl sulfoxide electron transfer; hydrogen to fumarate electron transfer; hydrogen to trimethylamine N-oxide electron transfer

Dross, F.; Geisler, V.; Lenger, R.; Theis, F.; Krafft, T.; Fahrenholz, F.; Kojro, E.; Duchene, A.; Tripier, D.; Juvenal, K.; Krueger, A. The quinone-reactive Ni/Fe-hydrogenase of Wolinella succinogenes (1992), Eur. J. Biochem., 206, 93-102.
Organisms: Wolinella succinogenes
Substrates and products: H2 + 2,3-dimethyl-1,4-naphthoquinone -> reduced 2,3-dimethyl-1,4-naphthoquinone (a hydrophilic analogue of menaquinone); H2 + benzyl viologen -> reduced benzyl viologen
Cofactors: cytochrome c (contains 0.0064 mM per g of protein, which is reduced upon the addition of H2)
Specific activity: 505 µmol/min/mg
Localisation: cytoplasmic membrane
Subunits: x * 23000, cytochrome b, + x * 30000 + x * 60000, SDS-PAGE; x * 26828, HydC, + x * 31968, HydA, + x * 63866, HydB, calculation from nucleotide sequence
Molecular weight: 23000 Da (x * 23000, cytochrome b, + x * 30000 + x * 60000, SDS-PAGE); 26828 Da (x * 26828, HydC, + x * 31968, HydA, + x * 63866, HydB, calculation from nucleotide sequence); 30000 Da (x * 23000, cytochrome b, + x * 30000 + x * 60000, SDS-PAGE); 31968 Da (x * 26828, HydC, + x * 31968, HydA, + x * 63866, HydB, calculation from nucleotide sequence); 60000 Da (x * 23000, cytochrome b, + x * 30000 + x * 60000, SDS-PAGE); 63866 Da (x * 26828, HydC, + x * 31968, HydA, + x * 63866, HydB, calculation from nucleotide sequence)

Dross, F.; Geisler, V.; Lenger, R.; Theis, F.; Krafft, T.; Fahrenholz, F.; Kojro, E.; Duchene, A.; Tripier, D.; Juvenal, K.; Krueger, A. Erratum for The quinone-reactive Ni/Fe-hydrogenase of Wolinella Succinogenes (1993), Eur. J. Biochem., 214, 949-950.
Organisms: Wolinella succinogenes
Substrates and products: H2 + 2,3-dimethyl-1,4-naphthoquinone -> reduced 2,3-dimethyl-1,4-naphthoquinone (a hydrophilic analogue of menaquinone); H2 + benzyl viologen -> reduced benzyl viologen
Cofactors: cytochrome c
Specific activity: 505 µmol/min/mg
Localisation: cytoplasmic membrane
Subunits: x * 26828, HydC, + x * 31968, HydA, + x * 63866, HydB, calculation from nucleotide sequence
Molecular weight: 26828 Da (x * 26828, HydC, + x * 31968, HydA, + x * 63866, HydB, calculation from nucleotide sequence); 31968 Da (x * 26828, HydC, + x * 31968, HydA, + x * 63866, HydB, calculation from nucleotide sequence); 63866 Da (x * 26828, HydC, + x * 31968, HydA, + x * 63866, HydB, calculation from nucleotide sequence)

Ferber, D.M.; Maier, R.M. Hydrogen-ubiquinone oxidoreductase activity by the Bradyrhizobium japonicum membrane-bound hydrogenase (1993), FEMS Microbiol. Lett., 110, 257-264.
Organisms: Bradyrhizobium japonicum, Bradyrhizobium japonicum SR473
Protein: expresses hydrogenase constitutively [Bradyrhizobium japonicum, Bradyrhizobium japonicum SR473]
Metals and ions: Fe (a nickel-iron hydrogenase) [Bradyrhizobium japonicum]; Ni (a nickel-iron hydrogenase) [Bradyrhizobium japonicum]
Inhibitors (-): 2-n-heptyl-4-hydroxyquinoline-N-oxide (0.1 mM, 17% inhibition) [Bradyrhizobium japonicum]; antimycin A (0.1 mM, 47% inhibition) [Bradyrhizobium japonicum]
Subunits: dimer (1 * 65000 + 1 * 33000) [Bradyrhizobium japonicum]
Molecular weight: 33000 Da (1 * 65000 + 1 * 33000) [Bradyrhizobium japonicum]; 65000 Da (1 * 65000 + 1 * 33000) [Bradyrhizobium japonicum]; 82600 Da (gel filtration) [Bradyrhizobium japonicum]

Gross, R.; Simon, J.; Lancaster, R.D.; Kr๖ger, A. Identification of histidine residues in Wolinella succinogenes hydrogenase that are essential for menaquinone reduction by H2 (1998), Mol. Microbiol., 30, 639-646.
Organisms: Wolinella succinogenes
Substrates and products: H2 + 2,3-dimethyl-1,4-naphthoquinone -> reduced 2,3-dimethyl-1,4-naphthoquinone; H2 + benzyl viologen -> reduced benzyl viologen; H2 + menaquinone -> menaquinol
Cofactors: heme (the cytochrome b subunit of Wolinella succinogenes hydrogenase binds two heme B groups, HydABC contains 0.0121 mM heme per g of protein)
Metals and ions: Fe (the enzyme contain 0.096 mM Fe per g of enzyme); Ni (contains 0.0077 mM Ni per g of enzyme)
Variants: H122A (mutation in HydC subunit results in an enzyme with wild-type properties); H158A (mutation in HydC subunit results in an enzyme with wild-type properties); H186A (mutation in the HydC subunit causes the loss of quinone reactivity of the hydrogenase, while the activity of benzylviologen reduction is retained. The corresponding mutants do not grow with H2 as electron donor and either fumarate or polysulfide as terminal electron acceptor. The mutants grown with formate and fumarate do not catalyse electron transport from H2 to fumarate or to polysulfide, or quinone reduction by H2, in contrast to the wild-type strain. Cytochrome b is not reduced by H2 in the Triton X-100 extract of the mutant membranes, which contains wild-type amounts of the mutated HydC protein); H186M (mutation in the HydC subunit causes the loss of quinone reactivity of the hydrogenase, while the activity of benzylviologen reduction is retained. The corresponding mutants do not grow with H2 as electron donor and either fumarate or polysulfide as terminal electron acceptor. The mutants grown with formate and fumarate do not catalyse electron transport from H2 to fumarate or to polysulfide, or quinone reduction by H2, in contrast to the wild-type strain. Cytochrome b is not reduced by H2 in the Triton X-100 extract of the mutant membranes, which contains wild-type amounts of the mutated HydC protein); H187A (mutation in HydC subunit results in an enzyme with wild-type properties); H188A (mutation in hydA subuni causes loss of quinone reactivity of the hydrogenase, while the activity of benzylviologen reduction is retained. The corresponding mutants do not grow with H2 as electron donor and either fumarate or polysulfide as terminal electron acceptor. The mutants grown with formate and fumarate do not catalyse electron transport from H2 to fumarate or to polysulfide, or quinone reduction by H2, in contrast to the wild-type strain. Cytochrome b is not reduced by H2 in the Triton X-100 extract of the mutant membranes, which contains wild-type amounts of the mutated HydC protein); H25A (mutation in the HydC subunit causes the loss of quinone reactivity of the hydrogenase, while the activity of benzylviologen reduction is retained. The corresponding mutants do not grow with H2 as electron donor and either fumarate or polysulfide as terminal electron acceptor. The mutants grown with formate and fumarate do not catalyse electron transport from H2 to fumarate or to polysulfide, or quinone reduction by H2, in contrast to the wild-type strain. Cytochrome b is not reduced by H2 in the Triton X-100 extract of the mutant membranes, which contains wild-type amounts of the mutated HydC protein); H25M (mutation in the HydC subunit causes the loss of quinone reactivity of the hydrogenase, while the activity of benzylviologen reduction is retained. The corresponding mutants do not grow with H2 as electron donor and either fumarate or polysulfide as terminal electron acceptor. The mutants grown with formate and fumarate do not catalyse electron transport from H2 to fumarate or to polysulfide, or quinone reduction by H2, in contrast to the wild-type strain. Cytochrome b is not reduced by H2 in the Triton X-100 extract of the mutant membranes, which contains wild-type amounts of the mutated HydC protein); H305M (mutation in hydA subuni causes loss of quinone reactivity of the hydrogenase, while the activity of benzylviologen reduction is retained. The corresponding mutants do not grow with H2 as electron donor and either fumarate or polysulfide as terminal electron acceptor. The mutants grown with formate and fumarate do not catalyse electron transport from H2 to fumarate or to polysulfide, or quinone reduction by H2, in contrast to the wild-type strain. Cytochrome b is not reduced by H2 in the Triton X-100 extract of the mutant membranes, which contains wild-type amounts of the mutated HydC protein); H67A (mutation in the HydC subunit causes the loss of quinone reactivity of the hydrogenase, while the activity of benzylviologen reduction is retained. The corresponding mutants do not grow with H2 as electron donor and either fumarate or polysulfide as terminal electron acceptor. The mutants grown with formate and fumarate do not catalyse electron transport from H2 to fumarate or to polysulfide, or quinone reduction by H2, in contrast to the wild-type strain. Cytochrome b is not reduced by H2 in the Triton X-100 extract of the mutant membranes, which contains wild-type amounts of the mutated HydC protein)
Variants: H67M (mutation in the HydC subunit causes the loss of quinone reactivity of the hydrogenase, while the activity of benzylviologen reduction is retained. The corresponding mutants do not grow with H2 as electron donor and either fumarate or polysulfide as terminal electron acceptor. The mutants grown with formate and fumarate do not catalyse electron transport from H2 to fumarate or to polysulfide, or quinone reduction by H2, in contrast to the wild-type strain. Cytochrome b is not reduced by H2 in the Triton X-100 extract of the mutant membranes, which contains wild-type amounts of the mutated HydC protein)
pI: 7.9
Names used: HydABC